Riboflavin biosynthesis in Helicobacter pylori (strain J99 / ATCC 700824) (Campylobacter pylori J99)

Class: Cofactor biosynthesis

Sub-pathway: 2-hydroxy-3-oxobutyl phosphate from D-ribulose 5-phosphate
Step 1 of 1: 3,4-dihydroxy-2-butanone 4-phosphate synthase, gene ribB (jhp_0740), UniProt Q9ZL40, EC 4.1.99.12
  D-ribulose 5-phosphate = (2S)-2-hydroxy-3-oxobutyl phosphate + formate + H(+) [RHEA:18457]
  Cofactors: Mg(2+), Mn(2+)

Sub-pathway: 5-amino-6-(D-ribitylamino)uracil from GTP
Step 1 of 4: GTP cyclohydrolase-2, gene ribA (jhp_0738), UniProt Q9ZL42, EC 3.5.4.25
  GTP + 4 H2O = 2,5-diamino-6-hydroxy-4-(5-phosphoribosylamino)-pyrimidine + formate + 2 phosphate + 3 H(+) [RHEA:23704]
  Cofactors: Zn(2+)
  Evidence for the pathway: by sequence model

Sub-pathway: riboflavin from 2-hydroxy-3-oxobutyl phosphate and 5-amino-6-(D-ribitylamino)uracil
Step 1 of 2: 6,7-dimethyl-8-ribityllumazine synthase, gene ribH (jhp_0002), UniProt Q9ZN56, EC 2.5.1.78
  (2S)-2-hydroxy-3-oxobutyl phosphate + 5-amino-6-(D-ribitylamino)uracil = 6,7-dimethyl-8-(1-D-ribityl)lumazine + phosphate + 2 H2O + H(+) [RHEA:26152]
  Function: Catalyzes the formation of 6,7-dimethyl-8-ribityllumazine by condensation of 5-amino-6-(D-ribitylamino)uracil with 3,4-dihydroxy-2-butanone 4-phosphate. This is the penultimate step in the biosynthesis of riboflavin.
  Evidence for the pathway: by sequence model
